hsa-miR-1237-3p
Homo sapiens, miRTarBase

Content: experimentally tested microRNA to target interactions; genes are those of the organism named

Weak evidence from CLASH, PMID 23622248 (2):
- ZNF106 (zinc finger protein 106)
- RPL4 (ribosomal protein L4)

Weak evidence from HITS-CLIP, PMID 19536157 (25):
- OAF (out at first homolog)
- ABL2 (ABL proto-oncogene 2, non-receptor tyrosine kinase)
- PPP1R3E (protein phosphatase 1 regulatory subunit 3E)
- NEGR1 (neuronal growth regulator 1)
- SZT2 (SZT2 subunit of KICSTOR complex)
- PPP1CB (protein phosphatase 1 catalytic subunit beta)
- NOTCH2 (notch receptor 2)
- FMNL2 (formin like 2)
- NUDT5 (nudix hydrolase 5)
- TNS1 (tensin 1)
- PSG4 (pregnancy specific beta-1-glycoprotein 4)
- IFIT1 (interferon induced protein with tetratricopeptide repeats 1)
- BDKRB2 (bradykinin receptor B2)
- BACE2 (beta-secretase 2)
- IL5 (interleukin 5)
- SURF4 (surfeit 4)
- KRTAP4-9 (keratin associated protein 4-9)
- TTC33 (tetratricopeptide repeat domain 33)
- SHB (SH2 domain containing adaptor protein B)
- ZBTB8B (zinc finger and BTB domain containing 8B)
- TAL2 (TAL bHLH transcription factor 2)
- CDH5 (cadherin 5)
- HIVEP3 (HIVEP zinc finger 3)
- METTL24 (methyltransferase like 24)
- SLC39A11 (solute carrier family 39 member 11)

Weak evidence from HITS-CLIP, PMID 23313552 (1):
- DHFR2 (dihydrofolate reductase 2)

Weak evidence from HITS-CLIP, PMID 23824327 (81):
- ADD1 (adducin 1)
- AGO3 (argonaute RISC catalytic component 3)
- ANAPC1 (anaphase promoting complex subunit 1)
- ATL3 (atlastin GTPase 3)
- ATP6AP1L (ATPase H+ transporting accessory protein 1 like (pseudogene))
- B4GALT6 (beta-1,4-galactosyltransferase 6)
- BCL2L2-PABPN1 (BCL2L2-PABPN1 readthrough)
- BMPR1A (bone morphogenetic protein receptor type 1A)
- CACNG8 (calcium voltage-gated channel auxiliary subunit gamma 8)
- CCDC149 (coiled-coil domain containing 149)
- CCR5 (C-C motif chemokine receptor 5)
- CD55 (CD55 molecule (Cromer blood group))
- CLIC5 (CLIC family member 5)
- CSNK2A1 (casein kinase 2 alpha 1)
- CXCL5 (C-X-C motif chemokine ligand 5)
- CXXC5 (CXXC finger protein 5)
- CYSLTR2 (cysteinyl leukotriene receptor 2)
- DCAF7 (DDB1 and CUL4 associated factor 7)
- DEFB105A (defensin beta 105A)
- DEFB105B (defensin beta 105B)
- DENND5B (DENN domain containing 5B)
- DNAAF10 (dynein axonemal assembly factor 10)
- EMCN (endomucin)
- EMX2 (empty spiracles homeobox 2)
- EPHB1 (EPH receptor B1)
- ERGIC1 (endoplasmic reticulum-golgi intermediate compartment 1)
- EXOC7 (exocyst complex component 7)
- FJX1 (four-jointed box kinase 1)
- FRK (fyn related Src family tyrosine kinase)
- GALNT13 (polypeptide N-acetylgalactosaminyltransferase 13)
- GPR107 (G protein-coupled receptor 107)
- HBEGF (heparin binding EGF like growth factor)
- HMGB1 (high mobility group box 1)
- IBA57 (iron-sulfur cluster assembly factor IBA57)
- IL2RA (interleukin 2 receptor subunit alpha)
- KPNA6 (karyopherin subunit alpha 6)
- LINC00598 (long independently transcribed non-coding RNA 598)
- LMX1A (LIM homeobox transcription factor 1 alpha)
- LNPEP (leucyl and cystinyl aminopeptidase)
- MAP3K9 (mitogen-activated protein kinase kinase kinase 9)
- MDGA1 (MAM domain containing glycosylphosphatidylinositol anchor 1)
- MRPS15 (mitochondrial ribosomal protein S15)
- MYO1F (myosin IF)
- NLGN4X (neuroligin 4 X-linked)
- OPTN (optineurin)
- PABPN1 (poly(A) binding protein nuclear 1)
- PACS2 (phosphofurin acidic cluster sorting protein 2)
- PDE3A (phosphodiesterase 3A)
- PLCXD3 (phosphatidylinositol specific phospholipase C X domain containing 3)
- PLEKHA2 (pleckstrin homology domain containing A2)
- POC1A (POC1 centriolar protein A)
- POLD3 (DNA polymerase delta 3, accessory subunit)
- PRRG4 (proline rich and Gla domain 4)
- PSMB5 (proteasome 20S subunit beta 5)
- RALGAPA1 (Ral GTPase activating protein catalytic subunit alpha 1)
- RASGEF1B (RasGEF domain family member 1B)
- RGS5 (regulator of G protein signaling 5)
- RNF157 (ring finger protein 157)
- RPS6KA3 (ribosomal protein S6 kinase A3)
- RRM2 (ribonucleotide reductase regulatory subunit M2)
- SERPINA4 (serpin family A member 4)
- SH2B3 (SH2B adaptor protein 3)
- SLC1A1 (solute carrier family 1 member 1)
- SLC31A1 (solute carrier family 31 member 1)
- SLC6A4 (solute carrier family 6 member 4)
- SORD (sorbitol dehydrogenase)
- SPIB (Spi-B transcription factor)
- SPOP (speckle type BTB/POZ protein)
- ST3GAL6 (ST3 beta-galactoside alpha-2,3-sialyltransferase 6)
- TM9SF4 (transmembrane 9 superfamily member 4)
- TSKU (tsukushi, small leucine rich proteoglycan)
- TTF2 (transcription termination factor 2)
- USF3 (upstream transcription factor family member 3)
- USP49 (ubiquitin specific peptidase 49)
- XKR4 (XK related 4)
- ZMAT1 (zinc finger matrin-type 1)
- ZNF430 (zinc finger protein 430)
- ZNF48 (zinc finger protein 48)
- ZNF785 (zinc finger protein 785)
- ZNF878 (zinc finger protein 878)
- ZSWIM1 (zinc finger SWIM-type containing 1)

Weak evidence from HITS-CLIP, PMID 24906430 (1):
- ANKLE1 (ankyrin repeat and LEM domain containing 1)

Weak evidence from HITS-CLIP, PMID 27418678 (1):
POTED

Weak evidence from PAR-CLIP, HITS-CLIP, PMID 21572407 (1):
- LONRF3 (LON peptidase N-terminal domain and ring finger 3)

Weak evidence from PAR-CLIP, PMID 20371350 (3):
- ARF1 (ARF GTPase 1)
- TRIB3 (tribbles pseudokinase 3)
- LSM14A (LSM14A mRNA processing body assembly factor)

Weak evidence from PAR-CLIP, PMID 21572407 (3):
CCND2, MOSMO, TMEM138

Weak evidence from PAR-CLIP, PMID 22012620 (9):
- CPEB2 (cytoplasmic polyadenylation element binding protein 2)
- DIPK1C (divergent protein kinase domain 1C)
- FOXB1 (forkhead box B1)
- MTAP (methylthioadenosine phosphorylase)
- NONO (non-POU domain containing octamer binding)
- RPL28 (ribosomal protein L28)
- SFMBT2 (Scm like with four mbt domains 2)
- STAMBPL1 (STAM binding protein like 1)
- TNFRSF13C (TNF receptor superfamily member 13C)

Weak evidence from PAR-CLIP, PMID 22100165 (2):
- KCNN3 (potassium calcium-activated channel subfamily N member 3)
- POFUT1 (protein O-fucosyltransferase 1)

Weak evidence from PAR-CLIP, PMID 23446348 (4):
- YOD1 (YOD1 deubiquitinase)
- WASL (WASP like actin nucleation promoting factor)
- CREBRF (CREB3 regulatory factor)
- PEX13 (peroxisomal biogenesis factor 13)

Weak evidence from PAR-CLIP, PMID 23592263 (2):
- DDX6 (DEAD-box helicase 6)
- RSRC2 (arginine and serine rich coiled-coil 2)

Weak evidence from PAR-CLIP, PMID 26701625 (5):
- C1orf50 (chromosome 1 open reading frame 50)
- TPD52L2 (TPD52 like 2)
- GATAD2A (GATA zinc finger domain containing 2A)
- GPRC5A (G protein-coupled receptor class C group 5 member A)
- MLLT1 (MLLT1 super elongation complex subunit)

Weak evidence from PAR-CLIP, PMID 27292025 (4):
KCNIP3, NR3C1, POTEG, POTEM
